CAZyme families acting on beta-glucan;cellulose;xylan
=====================================================

Family to substrate map curated by dbCAN from CAZy.

CBM6: Modules of approx. 120 residues. The cellulose-binding function has been demonstrated in one case on amorphous cellulose and beta-1,4-xylan. Some of these modules also bind beta-1,3-glucan, beta-1,3-1,4-glucan, and beta-1,4-glucan.; acts on amorphous cellulose, beta-1,4-xylan,beta-1,3-glucan, beta-1,3-1,4-glucan, and beta-1,4-glucan